Organism: Homo sapiens
Source: miRTarBase
Content: experimentally tested microRNA to target interactions; genes are those of the organism named

Weak evidence from HITS-CLIP, PMID 19536157 (7):
ABHD12, CACFD1, CDH5, LDLRAD4, PIGQ, RAB15, SLC4A2

Weak evidence from HITS-CLIP, PMID 22927820 (1):
- PKD1 (polycystin 1, transient receptor potential channel interacting)

Weak evidence from HITS-CLIP, PMID 23313552 (7):
- OTUD5 (OTU deubiquitinase 5)
- NUP35 (nucleoporin 35)
- NIF3L1 (NGG1 interacting factor 3 like 1)
- FLOT2 (flotillin 2)
- GDPD5 (glycerophosphodiester phosphodiesterase domain containing 5)
- PHLDA2 (pleckstrin homology like domain family A member 2)
- KLHL15 (kelch like family member 15)

Weak evidence from HITS-CLIP, PMID 23824327 (8):
- LLGL1 (LLGL scribble cell polarity complex component 1)
- VDAC2 (voltage dependent anion channel 2)
- ABCC12 (ATP binding cassette subfamily C member 12)
- THBD (thrombomodulin)
- SMOC2 (SPARC related modular calcium binding 2)
- CYCS (cytochrome c, somatic)
- FOXI2 (forkhead box I2)
- ABLIM1 (actin binding LIM protein 1)

Weak evidence from PAR-CLIP, PMID 20371350 (6):
- HSPB6 (heat shock protein family B (small) member 6)
- TRIM29 (tripartite motif containing 29)
- DLC1 (DLC1 Rho GTPase activating protein)
- ATOX1 (antioxidant 1 copper chaperone)
- CPNE5 (copine 5)
- POGK (pogo transposable element derived with KRAB domain)

Weak evidence from PAR-CLIP, PMID 21572407 (1):
- HOXA3 (homeobox A3)

Weak evidence from PAR-CLIP, PMID 22012620 (2):
- CRIPTO3 (cripto, EGF-CFC family member 3)
- MTRNR2L5 (MT-RNR2 like 5 (pseudogene))

Weak evidence from PAR-CLIP, PMID 22100165 (2):
- CCND3 (cyclin D3)
- SEMA5A (semaphorin 5A)

Weak evidence from PAR-CLIP, PMID 22291592 (2):
MAP1LC3B PNMA8B

Weak evidence from PAR-CLIP, PMID 23592263 (43):
- ABT1 (activator of basal transcription 1)
- ADCY9 (adenylate cyclase 9)
- AGO2 (argonaute RISC catalytic component 2)
- AKAP11 (A-kinase anchoring protein 11)
- AMER1 (APC membrane recruitment protein 1)
- ARID3A (AT-rich interaction domain 3A)
- BICRAL (BICRA like chromatin remodeling complex associated protein)
- BRSK2 (BR serine/threonine kinase 2)
- CANX (calnexin)
- CAVIN1 (caveolae associated protein 1)
- CDK6 (cyclin dependent kinase 6)
- CLASP1 (cytoplasmic linker associated protein 1)
- CPLX1 (complexin 1)
- DPH2 (diphthamide biosynthesis 2)
- FAM131B (family with sequence similarity 131 member B)
- GLG1 (golgi glycoprotein 1)
- GXYLT2 (glucoside xylosyltransferase 2)
- HACD2 (3-hydroxyacyl-CoA dehydratase 2)
- HOXD3 (homeobox D3)
- ID3 (inhibitor of DNA binding 3)
- IGFBP4 (insulin like growth factor binding protein 4)
- LAMA5 (laminin subunit alpha 5)
- LY6E (lymphocyte antigen 6 family member E)
- MARK2 (microtubule affinity regulating kinase 2)
- MSI1 (musashi RNA binding protein 1)
- NDOR1 (NADPH dependent diflavin oxidoreductase 1)
- NECAP1 (NECAP endocytosis associated 1)
- NFASC (neurofascin)
- OTUB1 (OTU deubiquitinase, ubiquitin aldehyde binding 1)
- PACSIN1 (protein kinase C and casein kinase substrate in neurons 1)
- PDP2 (pyruvate dehydrogenase phosphatase catalytic subunit 2)
- PDPR (pyruvate dehydrogenase phosphatase regulatory subunit)
- RAB5B (RAB5B, member RAS oncogene family)
- RTL8A (retrotransposon Gag like 8A)
- RTL8C (retrotransposon Gag like 8C)
- SEMA7A (semaphorin 7A (JohnMiltonHagen blood group))
- SFT2D2 (SFT2 domain containing 2)
- SKI (SKI proto-oncogene)
- SRGAP1 (SLIT-ROBO Rho GTPase activating protein 1)
- TECPR2 (tectonin beta-propeller repeat containing 2)
- TFAP2B (transcription factor AP-2 beta)
- TNFAIP1 (TNF alpha induced protein 1)
- VCL (vinculin)

Weak evidence from PAR-CLIP, PMID 26701625 (32):
- PDLIM5 (PDZ and LIM domain 5)
- TRPV2 (transient receptor potential cation channel subfamily V member 2)
- MAP4 (microtubule associated protein 4)
- FEM1A (fem-1 homolog A)
- SOCS7 (suppressor of cytokine signaling 7)
- PEX26 (peroxisomal biogenesis factor 26)
- SFN (stratifin)
- MLLT1 (MLLT1 super elongation complex subunit)
- NGFR (nerve growth factor receptor)
- PTPRJ (protein tyrosine phosphatase receptor type J)
- PDGFB (platelet derived growth factor subunit B)
- REXO1 (RNA exonuclease 1 homolog)
- RANGAP1 (Ran GTPase activating protein 1)
- MAFG (MAF bZIP transcription factor G)
- POLR2E (RNA polymerase II, I and III subunit E)
- LMNB2 (lamin B2)
- ZBTB46 (zinc finger and BTB domain containing 46)
- TBL3 (transducin beta like 3)
- PHF21A (PHD finger protein 21A)
- HSP90B1 (heat shock protein 90 beta family member 1)
- NFIC (nuclear factor I C)
- PGAM5 (PGAM family member 5, mitochondrial serine/threonine protein phosphatase)
- PPP2R5D (protein phosphatase 2 regulatory subunit B'delta)
- IFITM3 (interferon induced transmembrane protein 3)
- STK35 (serine/threonine kinase 35)
- FBXL19 (F-box and leucine rich repeat protein 19)
- CLUH (CLUH binding protein of NUMT mRNA)
- CRABP2 (cellular retinoic acid binding protein 2)
- SBNO1 (strawberry notch homolog 1)
- FKBP8 (FKBP prolyl isomerase 8)
- LARP1 (La ribonucleoprotein 1, translational regulator)
- CAPN15 (calpain 15)

Weak evidence from PAR-CLIP, PMID 27292025 (17):
CAPZA1, CORO7, GALNS, HES6, HNRNPA3, KLF13, MCRIP2, MDK, MEAF6, MIEF2, MNT, PCBD1, POU4F1, PSENEN, SALL1, TOR2A, UBBP4

microRNA: hsa-miR-6836-5p
